Organism: Homo sapiens
Source: CORUM
Cell line: HEK293FT cells
Purification: coimmunoprecipitation
Reference: PMID 17765891

Subunits (2):
- ILF3 (interleukin enhancer binding factor 3): Interleukin enhancer-binding factor 3
- XPO5 (exportin 5): Exportin-5

Complex: ILF3-XPO5 complex
Exportin5 (XPO5) is known to bind the hairpin structure of pre-miRNA and exports the processed pre-miRNA to the cytoplasm via nuclear pore.
Functions: nucleus; cytoplasm; RNA export from nucleus
